dodecanal + NADP(+) = (2E)-dodecenal + NADPH + H(+)
Rhea reaction RHEA:50784

Participants:
- dodecanal: CHEBI:27836; formula C12H24O, charge 0; SMILES CCCCCCCCCCCC=O
- NADP(+) [NADP(3−)]: CHEBI:58349; formula C21H25N7O17P3, charge -3; SMILES NC(=O)c1ccc[n+]([C@@H]2O[C@H](COP(=O)([O-])OP(=O)([O-])OC[C@H]3O[C@@H](n4cnc5c(N)ncnc54)[C@H](OP(=O)([O-])[O-])[C@@H]3O)[C@@H](O)[C@H]2O)c1
- (2E)-dodecenal [(E)-dodec-2-enal]: CHEBI:133741; formula C12H22O, charge 0; SMILES CCCCCCCCC/C=C/C=O
- NADPH [NADPH(4−)]: CHEBI:57783; formula C21H26N7O17P3, charge -4; SMILES NC(=O)C1=CN([C@@H]2O[C@H](COP(=O)([O-])OP(=O)([O-])OC[C@H]3O[C@@H](n4cnc5c(N)ncnc54)[C@H](OP(=O)([O-])[O-])[C@@H]3O)[C@@H](O)[C@H]2O)C=CC1
- H(+) [hydron]: CHEBI:15378; formula H, charge 1; SMILES [H+]
Reaction SMILES (left to right): [H]C(=O)CCCCCCCCCCC.NC(=O)C1=CC=C[N+]([C@@H]2O[C@H](COP(=O)([O-])OP(=O)([O-])OC[C@H]3O[C@@H](N4C=NC5=C4N=CN=C5N)[C@H](OP(=O)([O-])[O-])[C@@H]3O)[C@@H](O)[C@H]2O)=C1>>CCCCCCCCC/C=C/C=O.NC(=O)C1=CN([C@@H]2O[C@H](COP(=O)([O-])OP(=O)([O-])OC[C@H]3O[C@@H](N4C=NC5=C4N=CN=C5N)[C@H](OP(=O)([O-])[O-])[C@@H]3O)[C@@H](O)[C@H]2O)C=CC1.[H+]
Status: approved, chemically balanced.
Specific form of: 2,3-saturated fatty aldehyde + NADP(+) = (2E)-fatty aldehyde + NADPH + H(+) (RHEA:44724)

Enzymes curated in Swiss-Prot (7 proteins, 7 organisms):
- Homo sapiens (Human): PTGR1, Prostaglandin reductase 1 (Q14914; physiological direction right-to-left; experimental; PMID:25619643)
- Rattus norvegicus (Rat): Ptgr1, Prostaglandin reductase 1 (P97584; physiological direction right-to-left; experimental; PMID:11524419)
- Bos taurus (Bovine): PTGR1, Prostaglandin reductase 1 (Q3SZJ4; physiological direction right-to-left; by similarity)
- Cavia porcellus (Guinea pig): Ptgr1, Prostaglandin reductase 1 (Q9EQZ5; physiological direction right-to-left; by similarity)
- Mus musculus (Mouse): Ptgr1, Prostaglandin reductase 1 (Q91YR9; physiological direction right-to-left; by similarity)
- Oryctolagus cuniculus (Rabbit): PTGR1, Prostaglandin reductase 1 (Q28719; physiological direction right-to-left; by similarity)
- Sus scrofa (Pig): PTGR1, Prostaglandin reductase 1 (Q29073; physiological direction right-to-left; by similarity)

Literature: PMID:11524419, PMID:25619643
